TMED10: innate immunity interactions
Curated in InnateDB. Organism: Homo sapiens.

- RNF2 (RING1B) physically associates with TMED10 (physical association). coimmunoprecipitation, epithelial cell, prostate gland, PMID 24457600